OR4K2 (olfactory receptor, family 4, subfamily K, member 2)
Signalling relations curated in SPIKE. Organism: Homo sapiens.

Member of: Olfactory receptors-F4 (family)